MNXR204751: reaction in the MetaNetX namespace

Reaction: NADH + acetyl-CoA + 5 H(+) + H2O2 + 5-Tetradecenoyl Coenzyme A = 7-Hexadecenoyl-CoA + CoA + O2 + NAD(+) + H2O
Mass and charge balanced.
Compounds:
- NADH (MNXM10; chebi:57945), C21H27N7O14P2, charge -2, SMILES NC(=O)C1=CN([C@@H]2O[C@H](COP(=O)([O-])OP(=O)([O-])OC[C@H]3O[C@@H](N4C=NC5=C4N=CN=C5N)[C@H](O)[C@@H]3O)[C@@H](O)[C@H]2O)C=CC1
- acetyl-CoA (MNXM1104266; chebi:57288), C23H34N7O17P3S, charge -4, SMILES CC(=O)SCCNC(=O)CCNC(=O)[C@H](O)C(C)(C)COP(=O)([O-])OP(=O)([O-])OC[C@H]1O[C@@H](N2C=NC3=C2N=CN=C3N)[C@H](O)[C@@H]1OP(=O)([O-])[O-]
- H(+) (MNXM1; mnx:PROTON), H, charge 1, SMILES [H+]
- H2O2 (MNXM732620; chebi:16240), H2O2, charge 0, SMILES [H]OO[H]
- 5-Tetradecenoyl Coenzyme A (MNXM744904; biggM:tetde5coa), C35H56N7O17P3S, charge -4, SMILES CCCCCCCCC=CCCCC(=O)SCCNC(=O)CCNC(=O)[C@H](O)C(C)(C)COP(=O)([O-])OP(=O)([O-])OC[C@H]1O[C@@H](N2C=NC3=C(N)N=CN=C32)[C@H](O)[C@@H]1OP(=O)([O-])[O-]
- 7-Hexadecenoyl-CoA (MNXM1554354; hmdb:HMDB0301257), C37H64N7O17P3S, charge 0, SMILES CCCCCCCCC=CCCCCCC(=O)SCCNC(=O)CCNC(=O)C(O)C(C)(C)COP(=O)(O)OP(=O)(O)OCC1OC(N2C=NC3=C(N)N=CN=C32)C(O)C1OP(=O)(O)O
- CoA (MNXM727276; chebi:57287), C21H32N7O16P3S, charge -4, SMILES CC(C)(COP(=O)([O-])OP(=O)([O-])OC[C@H]1O[C@@H](N2C=NC3=C2N=CN=C3N)[C@H](O)[C@@H]1OP(=O)([O-])[O-])[C@@H](O)C(=O)NCCC(=O)NCCS
- O2 (MNXM735438; chebi:15379), O2, charge 0, SMILES O=O
- NAD(+) (MNXM8; chebi:57540), C21H26N7O14P2, charge -1, SMILES NC(=O)C1=CC=C[N+]([C@@H]2O[C@H](COP(=O)([O-])OP(=O)([O-])OC[C@H]3O[C@@H](N4C=NC5=C4N=CN=C5N)[C@H](O)[C@@H]3O)[C@@H](O)[C@H]2O)=C1
- H2O (WATER; mnx:WATER), H2O, charge 0, SMILES [H]O[H]

The same reaction in each source database:
- VMH FAOXC161C141x: Nicotinamide adenine dinucleotide + Coenzyme A + O2 + Water + 7-hexadecenoylcoa => h + Nicotinamide adenine dinucleotide - reduced + Acetyl-CoA + Hydrogen peroxide + 5-tetradecenoylcoa
